Dock11 (MGI:MGI:1923224)
GO-CAM causal activity model. Organism: Mus musculus.

Annotated activities:
- Dock11 has guanyl-nucleotide exchange factor activity [PMID 15710388]
- Dock11 has small GTPase binding; input Cdc42 [PMID 15710388]
Other statements:
- Dock11 has no recorded location [GO_REF:0000015]